microRNA: hsa-miR-26a-2-3p
Species: Homo sapiens
Database: DIANA-TarBase

Experimentally supported targets (42):
- ACTR2 (actin related protein 2)
- ATP6V1B2 (ATPase H+ transporting V1 subunit B2)
- CCND1 (cyclin D1)
- CDC27 (cell division cycle 27)
- CDCP1 (CUB domain containing protein 1)
- CLDN12 (claudin 12)
- CLIC4 (CLIC family member 4)
- CUL4B (cullin 4B)
- CYBRD1 (cytochrome b reductase 1)
- DDR2 (discoidin domain receptor tyrosine kinase 2)
- EDEM3 (ER degradation enhancing alpha-mannosidase like protein 3)
- EEF1A1 (eukaryotic translation elongation factor 1 alpha 1)
- GBE1 (1,4-alpha-glucan branching enzyme 1)
- GOLIM4 (golgi integral membrane protein 4)
- HEG1 (heart development protein with EGF like domains 1)
- KBTBD8 (kelch repeat and BTB domain containing 8)
- MALSU1 (mitochondrial assembly of ribosomal large subunit 1)
- MORF4L2 (mortality factor 4 like 2)
- MRPL33 (mitochondrial ribosomal protein L33)
- MSL2 (MSL complex subunit 2)
- MTF2 (metal response element binding transcription factor 2)
- MTHFS (methenyltetrahydrofolate synthetase)
- NARF (nuclear prelamin A recognition factor)
- NR1D2 (nuclear receptor subfamily 1 group D member 2)
- NUFIP2 (nuclear FMR1 interacting protein 2)
- PIK3C3 (phosphatidylinositol 3-kinase catalytic subunit type 3)
- PKN2 (protein kinase N2)
- PLEKHB2 (pleckstrin homology domain containing B2)
- PRRX1 (paired related homeobox 1)
- RHOBTB3 (Rho related BTB domain containing 3)
- RPRD1A (regulation of nuclear pre-mRNA domain containing 1A)
- SATB2 (SATB homeobox 2)
- SERTAD3 (SERTA domain containing 3)
- SMC4 (structural maintenance of chromosomes 4)
- TBC1D9 (TBC1 domain family member 9)
- TMEM179B (transmembrane protein 179B)
- TNFRSF11B (TNF receptor superfamily member 11b)
- USP11 (ubiquitin specific peptidase 11)
- VEZF1 (vascular endothelial zinc finger 1)
- YIPF6 (Yip1 domain family member 6)
- ZC3H7B (zinc finger CCCH-type containing 7B)
- ZKSCAN2 (zinc finger with KRAB and SCAN domains 2)
